Organism: Homo sapiens
Source: TRRUST v2
Content: regulatory links found by sentence-based text mining and checked by hand

Targets, direction not stated (5):
- ITGAV (integrin subunit alpha V): PMID 14610084
- ITGB1 (integrin subunit beta 1): PMID 14610084
- ITGB3 (integrin subunit beta 3): PMID 14610084
- PLAU (plasminogen activator, urokinase): PMID 14610084
- ITGA5 (integrin subunit alpha 5): PMID 14610084

Transcription factor: HOXD3 (homeobox D3)
